Organism: Homo sapiens

## Subunits
Inhibitor of nuclear factor kappa-B kinase subunit alpha (CHUK, UniProt O15111), EC 2.7.11.10. Acts as part of the IKK complex in the conventional pathway of NF-kappa-B activation and phosphorylates inhibitors of NF-kappa-B thus leading to the dissociation of the inhibitor/NF- kappa-B complex and ultimately the degradation of the inhibitor. As part of the non-canonical pathway of NF-kappa-B activation, the MAP3K14-activated CHUK/IKKA homodimer phosphorylates NFKB2/p100 associated with RelB, inducing its proteolytic processing to NFKB2/p52 and the formation of NF-kappa-B RelB-p52 complexes. Also phosphorylates NCOA3. Phosphorylates 'Ser-10' of histone H3 at NF- kappa-B-regulated promoters during inflammatory responses triggered by cytokines
Inhibitor of nuclear factor kappa-B kinase subunit beta (IKBKB, UniProt O14920), EC 2.7.11.10. Acts as part of the IKK complex in the conventional pathway of NF-kappa-B activation and phosphorylates inhibitors of NF-kappa-B thus leading to the dissociation of the inhibitor/NF- kappa-B complex and ultimately the degradation of the inhibitor. Also phosphorylates NCOA3
Mitogen-activated protein kinase kinase kinase 14 (MAP3K14, UniProt Q99558), EC 2.7.11.25. Lymphotoxin beta-activated kinase which seems to be exclusively involved in the activation of NF-kappa-B and its transcriptional activity. Induces the processing of NF-kappa- B2/P100. Could act in a receptor-selective manner

Enzyme or complex: CHUK-IKBKB-MAP3K14 complex